EC 3.2.1.28: alpha,alpha-trehalase (BRENDA) (part 5 of 11)
Reaction: alpha,alpha-trehalose + H2O = beta-D-glucose + alpha-D-glucose

KM (continued):
- 1.42 mM for alpha,alpha-trehalose (in 50 mM phosphate buffer, at pH 5.5 and 37°C); Rhodnius prolixus [Santos 2012]
- 1.47 mM for alpha,alpha-trehalose (55°C, pH 5.0); Enterobacter cloacae [Adhav 2019]
- 1.5 mM for alpha,alpha-trehalose (cytoplsmic wild-type treF); Escherichia coli [Uhland 2000]
- 1.54 mM for alpha,alpha-trehalose; Metarhizium anisopliae [Small 2004]
- 1.56 mM for trehalose (soluble trehalase P I, in acetate buffer, pH 5.5, at 30°C); Bombyx mori [Huang 2006]
- 1.6 mM for alpha,alpha-trehalose (isozyme SfTre2); Spodoptera frugiperda [Silva 2009]
- 1.74 mM for alpha,alpha-trehalose; Metarhizium anisopliae [Small 2004]
- 1.77 mM for alpha,alpha-trehalose; Metarhizium flavoviride [Small 2004]
- 1.8 mM for trehalose; Rhodotorula mucilaginosa [Mansure 1992]
- 1.9 mM for trehalose (cytoplasmic enzyme); Escherichia coli [Horlacher 1996]
- 10 mM for trehalose (apparent value, at pH 7.1); Saccharomyces cerevisiae [Jules 2008]
- 11 mM for trehalose (actetate buffer, pH 5.7); Rattus norvegicus [Nakano 1977]
- 11.78 mM for alpha,alpha-trehalose; Saccharomyces cerevisiae [Yarar 2000]
- 18 mM for trehalose (pH 7.5, 37°C, recombinant enzyme); Nostoc punctiforme [Yoshida 2009]
- 2.1 mM for trehalose; Sus scrofa [Yoneyama 1987]
- 2.24 mM for alpha,alpha-trehalose (intracellular isoform, pH 6.0, 65°C); Mycothermus thermophilus [Kadowaki 1996b]
- 2.24 mM for trehalose (intracellular enzyme); Mycothermus thermophilus [Kadowaki 1996a]
- 2.3 mM for trehalose; Trichocladium griseum [Zimmermann 1990]
- 2.3 mM for trehalose (in 20 mM MES buffer, pH 5.5, at 30°C); Metarhizium anisopliae [Zhao 2006]
- 2.3 mM for trehalose (native enzyme, in 20 mM MES, pH 6.0 for 10 min at 30°C); Metarhizium anisopliae [Liu 2007]
- 2.6 mM for trehalose (recombinant enzyme, in 20 mM MES, pH 6.0 for 10 min at 30°C); Metarhizium anisopliae [Liu 2007]
- 20 mM for alpha,alpha-trehalose (at 37°C); Mycolicibacterium smegmatis [Carroll 2007]
- 3.09 mM for alpha,alpha-trehalose (presence of Mn2+, intracellular isoform, pH 6.0, 65°C); Mycothermus thermophilus [Kadowaki 1996b]
- 3.1 mM for trehalose; Trichoderma reesei [Vijayakumar 1978]
- 3.15 mM for trehalose (enzyme form kidney, intestine and amniotic fluid); Oryctolagus cuniculus [Morin 1987]
- 3.3 mM for trehalose (detergent-solubilized trehalase); Oryctolagus cuniculus [Yokota 1986]
- 3.33 mM for alpha,alpha-trehalose (mutant R222A, pH 7.0, 30°C); Spodoptera frugiperda [Silva 2010]
- 3.5 mM for trehalose (pH 6.0); Oryctolagus cuniculus [Galand 1984]
- 3.58 mM for alpha,alpha-trehalose (extracellular isoform, pH 6.0, 60°C); Mycothermus thermophilus [Kadowaki 1996b]
- 3.58 mM for trehalose (extracellular enzyme); Mycothermus thermophilus [Kadowaki 1996a]
- 3.6 mM for trehalose (proteinase-treated trehalase); Oryctolagus cuniculus [Yokota 1986]
- 3.64 mM for alpha,alpha-trehalose (at pH 5.5 and 55°C); Cicer arietinum [Kord 2013]
- 4.2 mM for trehalose; Frankia sp. [Lopez 1985]
- 4.7 mM for trehalose; Saccharomyces cerevisiae, Frankia sp. [Mittenbuehler 1988, Lopez 1985]
- 4.79 mM for trehalose (in absence of trehalose-c); Saccharomyces cerevisiae [Dellamora-Ortiz 1986]
- 42 mM for alpha,alpha-trehalose (pH 7.0, 30°C); Neurospora crassa [de Almeida 2009]
- 5 mM for trehalose; Saccharomyces cerevisiae [Biswas 1996]
- 5.28 mM for trehalose (in presence of trehalose-c); Saccharomyces cerevisiae [Dellamora-Ortiz 1986]
- 5.4 mM for trehalose; Rattus norvegicus [Sasajima 1975]
- 5.5 mM for trehalose (phosphate buffer, pH 5.7); Rattus norvegicus [Nakano 1977]
- 5.7 mM for trehalose (C-trehalase); Saccharomyces cerevisiae [Londesborough 1984]
- 55 mM for trehalose (trehalase from activated spores); Phycomyces blakesleeanus [van Assche 1975]
- 6.43 mM for alpha,alpha-trehalose (presence of Ca2+, intracellular isoform, pH 6.0, 65°C); Mycothermus thermophilus [Kadowaki 1996b]
- 6.6 mM for alpha,alpha-trehalose; Ascaris suum [Dmitryjuk 2003]
- 7.63 mM for alpha,alpha-trehalose (presence of Mn2+, extracellular isoform, pH 6.0, 60°C); Mycothermus thermophilus [Kadowaki 1996b]
- 72.8 mM for alpha,alpha-trehalose (55°C, pH 7.4); Helicoverpa armigera [Ai 2018b]
- 8 mM for trehalose (actetate buffer, pH 5.0); Rattus norvegicus [Nakano 1977]
- 9.51 mM for alpha,alpha-trehalose (presence of Ca2+, extracellular isoform, pH 6.0, 60°C); Mycothermus thermophilus [Kadowaki 1996b]

kcat:
- the molecular activity is 86.2 per s; Apis mellifera [Lee 2001]
- 0.00045 s-1 for alpha,alpha-trehalose (mutant R222A/R287A, pH 7.0, 30°C); Spodoptera frugiperda [Silva 2010]
- 0.0005 s-1 for alpha,alpha-trehalose (mutant E520A, pH 7.0, 30°C); Spodoptera frugiperda [Silva 2010]
- 0.0009 s-1 for alpha,alpha-trehalose (mutant R287A, pH 7.0, 30°C); Spodoptera frugiperda [Silva 2010]
- 0.12 s-1 for alpha,alpha-trehalose (mutant R169A, pH 7.0, 30°C); Spodoptera frugiperda [Silva 2010]
- 0.18 s-1 for alpha,alpha-trehalose (mutant D322A, pH 7.0, 30°C); Spodoptera frugiperda [Silva 2010]
- 0.3 s-1 for alpha,alpha-trehalose (mutant R222A, pH 7.0, 30°C); Spodoptera frugiperda [Silva 2010]
- 0.67 s-1 for alpha,alpha-trehalose; Metarhizium flavoviride [Small 2004]
- 0.91 s-1 for alpha,alpha-trehalose; Metarhizium anisopliae [Small 2004]
- 0.94 s-1 for alpha,alpha-trehalose; Metarhizium anisopliae [Small 2004]
- 0.99 s-1 for alpha,alpha-trehalose; Metarhizium anisopliae [Small 2004]
- 1.02 s-1 for alpha,alpha-trehalose; Metarhizium anisopliae [Small 2004]
- 104.25 s-1 for alpha,alpha-trehalose (55°C, pH 5.0); Enterobacter cloacae [Adhav 2019]
- 167 s-1 for trehalose; Trichoderma reesei [Vijayakumar 1978]
- 199 s-1 for trehalose (at 37°C in sodium maleate buffer (75 mM, pH 5.5)); Escherichia coli [Gibson 2007]
- 263.25 s-1 for alpha,alpha-trehalose (wild type enzyme, 50°C, pH 6.5); Zunongwangia sp. [Cheng 2016]
- 299.83 s-1 for alpha,alpha-trehalose (mutant enzyme Y227H, 50°C, pH 6.5); Zunongwangia sp. [Cheng 2016]
- 319.88 s-1 for alpha,alpha-trehalose (mutant enzyme R442G, 50°C, pH 6.5); Zunongwangia sp. [Cheng 2016]
- 433.69 s-1 for alpha,alpha-trehalose (mutant enzyme Y227H/R442G, 50°C, pH 6.0); Zunongwangia sp. [Cheng 2016]
- 662 s-1 for trehalose (recombinant enzyme, in 50 mM sodium phosphate buffer, pH 6.6, with 0.01% Triton X-100, at 35°C); Apis mellifera [Lee 2007]
- 730 s-1 for alpha,alpha-trehalose (wild-type, pH 7.0, 30°C); Spodoptera frugiperda [Silva 2010]

kcat/KM:
- 0.008 mM-1 s-1 for alpha,alpha-trehalose (mutant R222A/R287A, pH 7.0, 30°C); Spodoptera frugiperda [Silva 2010]
- 0.009 mM-1 s-1 for alpha,alpha-trehalose (mutant R222A, pH 7.0, 30°C); Spodoptera frugiperda [Silva 2010]
- 0.027 mM-1 s-1 for alpha,alpha-trehalose (mutant E520A, pH 7.0, 30°C); Spodoptera frugiperda [Silva 2010]
- 0.045 mM-1 s-1 for alpha,alpha-trehalose (mutant R287A, pH 7.0, 30°C); Spodoptera frugiperda [Silva 2010]
- 0.18 mM-1 s-1 for alpha,alpha-trehalose (mutant D322A, pH 7.0, 30°C); Spodoptera frugiperda [Silva 2010]
- 0.27 mM-1 s-1 for alpha,alpha-trehalose (mutant R169A, pH 7.0, 30°C); Spodoptera frugiperda [Silva 2010]
- 1143.4 mM-1 s-1 for alpha,alpha-trehalose (mutant enzyme Y227H/R442G, 50°C, pH 6.0); Zunongwangia sp. [Cheng 2016]
- 2400 mM-1 s-1 for alpha,alpha-trehalose (wild-type, pH 7.0, 30°C); Spodoptera frugiperda [Silva 2010]
- 265.91 mM-1 s-1 for alpha,alpha-trehalose (wild type enzyme, 50°C, pH 6.5); Zunongwangia sp. [Cheng 2016]
- 416.78 mM-1 s-1 for alpha,alpha-trehalose (mutant enzyme Y227H, 50°C, pH 6.5); Zunongwangia sp. [Cheng 2016]
- 740.97 mM-1 s-1 for alpha,alpha-trehalose (mutant enzyme R442G, 50°C, pH 6.5); Zunongwangia sp. [Cheng 2016]

Specific activity:
- activities of neutral and acid trehalase at different pH values and temperatures; Mycothermus thermophilus, [Humicola] grisea var. thermoidea [Lucio-Eterovic 2005a]
- determination of trehalose contents in differently treated cells, overview; Nostoc punctiforme [Yoshida 2009]
- 0.01 µmol/min/mg (soluble trehalase P I from supernatant, in acetate buffer, pH 5.5, at 30°C); Bombyx mori [Huang 2006]
- 0.01 µmol/min/mg (soluble trehalase P II from supernatant, in acetate buffer, pH 5.5, at 30°C); Bombyx mori [Huang 2006]
- 0.01 µmol/min/mg (supernatant, at pH 7.0 and 30°C); Cyberlindnera jadinii [Lahiri 2012]
- 0.226 µmol/min/mg (supernatant, at pH 6.0 and 30°C); Tenebrio molitor [Gomez 2013]
- 0.227 µmol/min/mg (cell extract, at 37°C); Mycolicibacterium smegmatis [Carroll 2007]
- 0.303 µmol/min/mg; Halorhodospira halochloris [Herzog 1990]
- 0.405 µmol/min/mg (after 40fold purification, at pH 7.0 and 30°C); Cyberlindnera jadinii [Lahiri 2012]
- 0.5 µmol/min/mg (crude extract, at pH 5.5 and 55°C); Cicer arietinum [Kord 2013]
- 0.5 µmol/min/mg (enzyme in periplasmic fraction, pH and temperature not specified in the publication); Escherichia coli [Kosciow 2014]
- 0.531 µmol/min/mg; Ascaris suum [Dmitryjuk 2003]
- 1.03 µmol/min/mg (soluble trehalase P I after 86.9fold purification, in acetate buffer, pH 5.5, at 30°C); Bombyx mori [Huang 2006]
- 1.224 µmol/min/mg (culture filtrate, in 20 mM MES buffer, pH 5.5, at 30°C); Metarhizium anisopliae [Zhao 2006]
- 1.4 µmol/min/mg; Rattus norvegicus [Nakano 1977]
- 10.8 µmol/min/mg (40°C, pH 4.5, intracellular isoform, activity sensitive to EDTA inhibition); Mycothermus thermophilus [Lucio-Eterovic 2005b]
- 100 µmol/min/mg (40°C, pH 6.5, intracellular isoform, activity resistant to EDTA inhibition); Trichocladium griseum [Lucio-Eterovic 2005b]
- 101.3 µmol/min/mg (recombinant enzyme, after purification, at 30°C); Metarhizium anisopliae [Liu 2007]
- 104 µmol/min/mg; Dictyostelium discoideum [Killick 1983]
- 106.7 µmol/min/mg (pH 5.5, 60°C, substrate: alpha,alpha-trehalose); Trichocladium griseum [Cardello 1994]
- 11.2 µmol/min/mg (40°C, pH 6.5, intracellular isoform, activity resistant to EDTA inhibition); Mycothermus thermophilus [Lucio-Eterovic 2005b]
- 11.5 µmol/min/mg (40°C, pH 4.5, extracellular isoform, activity resistant to EDTA inhibition); Mycothermus thermophilus [Lucio-Eterovic 2005b]
- 113.4 µmol/min/mg (40°C, pH 6.5, extracellular isoform, activity resistant to EDTA inhibition); Mycothermus thermophilus [Lucio-Eterovic 2005b]
- 117 µmol/min/mg (after 232fold purification, at pH 5.5 and 55°C); Cicer arietinum [Kord 2013]
- 12.2 µmol/min/mg (membrane-bound isozyme); Nilaparvata lugens [Gu 2009]
- 12.3 µmol/min/mg (40°C, pH 4.5, intracellular isoform, activity sensitive to EDTA inhibition); Trichocladium griseum [Lucio-Eterovic 2005b]
- 12.4 µmol/min/mg (60°C, pH 4.5, extracellular isoform, activity sensitive to EDTA inhibition); Mycothermus thermophilus [Lucio-Eterovic 2005b]
- 120 µmol/min/mg; Thermochaetoides thermophila [De Almeida 1999]
- 120 µmol/min/mg (after 98.04fold purification, in 20 mM MES buffer, pH 5.5, at 30°C); Metarhizium anisopliae [Zhao 2006]
- 120 µmol/min/mg (native enzyme, after purification, at 30°C); Metarhizium anisopliae [Liu 2007]
- 124 µmol/min/mg; Thermomyces lanuginosus [Bharadwaj 1999]
- 127 µmol/min/mg; Rattus norvegicus [Sasajima 1975]
- 144.7 µmol/min/mg (pH 5.4, 37°C, recombinant protein with N-terminal His-tag); Bombyx mori [Ujita 2011]
- 154 µmol/min/mg (60°C, pH 6.5, extracellular isoform, activity sensitive to EDTA inhibition); Mycothermus thermophilus [Lucio-Eterovic 2005b]
- 16.5 µmol/min/mg (40°C, pH 4.5, intracellular isoform, activity resistant to EDTA inhibition); Trichocladium griseum [Lucio-Eterovic 2005b]
- 16.67 µmol/min/mg (after 74fold purification, at pH 6.0 and 30°C); Tenebrio molitor [Gomez 2013]
- 168 µmol/min/mg (purified enzyme); Spodoptera frugiperda [Silva 2004]
- 1700 µmol/min/mg (extracellular isoform, pH 6.0, 60°C); Mycothermus thermophilus [Kadowaki 1996b]
- 175.7 µmol/min/mg (purified acid trehalase); Phaseolus vulgaris [Garcia 2005]
- 1775 µmol/min/mg (extracellular enzyme); Mycothermus thermophilus [Kadowaki 1996a]
- 18.4 µmol/min/mg (40°C, pH 6.5, intracellular isoform, activity sensitive to EDTA inhibition); Trichocladium griseum [Lucio-Eterovic 2005b]
- 18.49 µmol/min/mg; Drosophila melanogaster [Bargiello 1980]
- 184 µmol/min/mg (40°C, pH 6.5, extracellular isoform, activity resistant to EDTA inhibition); Trichocladium griseum [Lucio-Eterovic 2005b]
- 19.5 µmol/min/mg (40°C, pH 6.5, intracellular isoform, activity sensitive to EDTA inhibition); Mycothermus thermophilus [Lucio-Eterovic 2005b]
- 195.5 µmol/min/mg (40°C, pH 6.5, extracellular isoform, activity sensitive to EDTA inhibition); Trichocladium griseum [Lucio-Eterovic 2005b]
- 2.9 µmol/min/mg (soluble trehalase P II after 245.7fold purification, in acetate buffer, pH 5.5, at 30°C); Bombyx mori [Huang 2006]
- 2000 µmol/min/mg; Dictyostelium discoideum [Temesvari 1997]
- 25.6 µmol/min/mg (40°C, pH 4.5, intracellular isoform, activity resistant to EDTA inhibition); Mycothermus thermophilus [Lucio-Eterovic 2005b]
- 26.2 µmol/min/mg (60°C, pH 4.5, intracellular isoform, activity sensitive to EDTA inhibition); Trichocladium griseum [Lucio-Eterovic 2005b]
- 27 µmol/min/mg (40°C, pH 6.5, intracellular isoform, activity resistant to EDTA inhibition); Trichocladium griseum [Lucio-Eterovic 2005b]
- 274.8 µmol/min/mg (60°C, pH 6.5, extracellular isoform, activity sensitive to EDTA inhibition); Trichocladium griseum [Lucio-Eterovic 2005b]
- 278 µmol/min/mg; Sus scrofa [Yoneyama 1987]
- 3.2 µmol/min/mg (40°C, pH 4.5, extracellular isoform, activity resistant to EDTA inhibition); Mycothermus thermophilus [Lucio-Eterovic 2005b]
- 31.5 µmol/min/mg (40°C, pH 4.5, extracellular isoform, activity resistant to EDTA inhibition); Trichocladium griseum [Lucio-Eterovic 2005b]
- 31.5 µmol/min/mg (60°C, pH 4.5, extracellular isoform, activity sensitive to EDTA inhibition); Trichocladium griseum [Lucio-Eterovic 2005b]
- 312 µmol/min/mg (kidney); Oryctolagus cuniculus [Galand 1984]
- 343 µmol/min/mg (intestine); Oryctolagus cuniculus [Galand 1984]
- 36.99 µmol/min/mg (after 162fold purification, at 37°C); Mycolicibacterium smegmatis [Carroll 2007]
- 3700 µmol/min/mg (intracellular isoform, pH 6.0, 65°C); Mycothermus thermophilus [Kadowaki 1996b]
- 389 µmol/min/mg (40°C, pH 6.5, extracellular isoform, activity resistant to EDTA inhibition); Trichocladium griseum [Lucio-Eterovic 2005b]
- 39.4 µmol/min/mg (soluble isozyme); Nilaparvata lugens [Gu 2009]
- 4.8 µmol/min/mg (40°C, pH 4.5, intracellular isoform, activity resistant to EDTA inhibition); Mycothermus thermophilus [Lucio-Eterovic 2005b]
- 42.2 µmol/min/mg (40°C, pH 6.5, extracellular isoform, activity resistant to EDTA inhibition); Mycothermus thermophilus [Lucio-Eterovic 2005b]
- 427 µmol/min/mg; Apis mellifera [Lee 2001]
- 44 µmol/min/mg; Saccharomyces cerevisiae [Kelly 1976]
- 46 µmol/min/mg (40°C, pH 4.5, intracellular isoform, activity resistant to EDTA inhibition); Trichocladium griseum [Lucio-Eterovic 2005b]
- 48.6 µmol/min/mg (40°C, pH 6.5, intracellular isoform, activity resistant to EDTA inhibition); Mycothermus thermophilus [Lucio-Eterovic 2005b]
- 49.6 µmol/min/mg (60°C, pH 4.5, intracellular isoform, activity sensitive to EDTA inhibition); Mycothermus thermophilus [Lucio-Eterovic 2005b]
- 5.2 µmol/min/mg (40°C, pH 4.5, extracellular isoform, activity sensitive to EDTA inhibition); Mycothermus thermophilus [Lucio-Eterovic 2005b]
- 50 µmol/min/mg (free enzyme); Apis mellifera [Talbot 1975]
- 50.4 µmol/min/mg; Trichoderma reesei [Vijayakumar 1978]
- 53.4 µmol/min/mg (solubilized enzyme); Apis mellifera [Talbot 1975]
- 6.2 µmol/min/mg (enzyme in periplasmic fraction, pH and temperature not specified in the publication); Escherichia coli [Kosciow 2014]
- 7.7 µmol/min/mg (40°C, pH 4.5, extracellular isoform, activity resistant to EDTA inhibition); Trichocladium griseum [Lucio-Eterovic 2005b]
- 7.7 µmol/min/mg (40°C, pH 4.5, extracellular isoform, activity sensitive to EDTA inhibition); Trichocladium griseum [Lucio-Eterovic 2005b]
- 73.9 µmol/min/mg; Trichocladium griseum [Zimmermann 1990]
- 75 µmol/min/mg (pH 6.5, 30°C); Sus scrofa, Chironomus riparius [Forcella 2010]
- 76.5 µmol/min/mg (60°C, pH 6.5, intracellular isoform, activity sensitive to EDTA inhibition); Mycothermus thermophilus [Lucio-Eterovic 2005b]
- 76.8 µmol/min/mg (60°C, pH 6.5, intracellular isoform, activity sensitive to EDTA inhibition); Trichocladium griseum [Lucio-Eterovic 2005b]
- 80-150 µmol/min/mg (pH 7.0, 30°C); Neurospora crassa [de Almeida 2009]
- 95.5 µmol/min/mg (40°C, pH 6.5, extracellular isoform, activity sensitive to EDTA inhibition); Mycothermus thermophilus [Lucio-Eterovic 2005b]
- 99 µmol/min/mg; Saccharomyces cerevisiae [Mittenbuehler 1988]

Function:
- Asp312 and Glu496 play the roles of a catalytic acid and base, respectively, during the hydrolytic reaction; Escherichia coli [Sakaguchi 2020]
- evolution (in trehalose metabolism, direct trehalose-hydrolyzing enzymes are known as trehalases, which are reported for bacteria, archaea, and eukaryotes, and are classified into glycoside hydrolase 37 (GH37), GH65, and GH15 families according to the Carbohydrate-Active enZyme (CAZy) database. The catalytic domains (CDs) of these enzymes commonly share (alpha/alpha)6-barrel structures and have two amino acid residues, Asp and/or Glu, that function as catalytic residues in an inverting mechanism. Candida albicans trehalase belongs to the G37 family (clan GH-G). Glu and Tyr residues (EY residues) are conserved in all GH37 trehalases except for Nostoc TreH (SF) and Rhodothermus TreH (RY)); Candida albicans [Sakaguchi 2020]
- evolution (in trehalose metabolism, direct trehalose-hydrolyzing enzymes are known as trehalases, which are reported for bacteria, archaea, and eukaryotes, and are classified into glycoside hydrolase 37 (GH37), GH65, and GH15 families according to the Carbohydrate-Active enZyme (CAZy) database. The catalytic domains (CDs) of these enzymes commonly share (alpha/alpha)6-barrel structures and have two amino acid residues, Asp and/or Glu, that function as catalytic residues in an inverting mechanism. Crenarchaeon Thermoplasma acidophilum trehalase belongs to the G15 family (clan GH-L)); Sulfolobus acidocaldarius [Sakaguchi 2020]
- evolution (in trehalose metabolism, direct trehalose-hydrolyzing enzymes are known as trehalases, which are reported for bacteria, archaea, and eukaryotes, and are classified into glycoside hydrolase 37 (GH37), GH65, and GH15 families according to the Carbohydrate-Active enZyme (CAZy) database. The catalytic domains (CDs) of these enzymes commonly share (alpha/alpha)6-barrel structures and have two amino acid residues, Asp and/or Glu, that function as catalytic residues in an inverting mechanism. Emericella nidulans trehalase belongs to the G37 family (clan GH-G). Glu and Tyr residues (EY residues) are conserved in all GH37 trehalases except for Nostoc TreH (SF) and Rhodothermus TreH (RY). Neutral trehalases from Aspergillus nidulans and Neurospora crassa adopt similar features, such as cAMP-dependent phosphorylation activation and Ca2+ requirement for activity); Aspergillus nidulans [Sakaguchi 2020]
- evolution (in trehalose metabolism, direct trehalose-hydrolyzing enzymes are known as trehalases, which are reported for bacteria, archaea, and eukaryotes, and are classified into glycoside hydrolase 37 (GH37), GH65, and GH15 families according to the Carbohydrate-Active enZyme (CAZy) database. The catalytic domains (CDs) of these enzymes commonly share (alpha/alpha)6-barrel structures and have two amino acid residues, Asp and/or Glu, that function as catalytic residues in an inverting mechanism. Escherichia coli trehalase belongs to the G37 family (clan GH-G). Glu and Tyr residues (EY residues) are conserved in all GH37 trehalases except for Nostoc TreH (SF) and Rhodothermus TreH (RY)); Escherichia coli [Sakaguchi 2020]
- evolution (in trehalose metabolism, direct trehalose-hydrolyzing enzymes are known as trehalases, which are reported for bacteria, archaea, and eukaryotes, and are classified into glycoside hydrolase 37 (GH37), GH65, and GH15 families according to the Carbohydrate-Active enZyme (CAZy) database. The catalytic domains (CDs) of these enzymes commonly share (alpha/alpha)6-barrel structures and have two amino acid residues, Asp and/or Glu, that function as catalytic residues in an inverting mechanism. Mycobacterium smegmatis trehalase belongs to the G15 family (clan GH-L)); Mycolicibacterium smegmatis [Sakaguchi 2020]
- evolution (in trehalose metabolism, direct trehalose-hydrolyzing enzymes are known as trehalases, which are reported for bacteria, archaea, and eukaryotes, and are classified into glycoside hydrolase 37 (GH37), GH65, and GH15 families according to the Carbohydrate-Active enZyme (CAZy) database. The catalytic domains (CDs) of these enzymes commonly share (alpha/alpha)6-barrel structures and have two amino acid residues, Asp and/or Glu, that function as catalytic residues in an inverting mechanism. Mycobacterium tuberculosis trehalase belongs to the G15 family (clan GH-L)); Mycobacterium tuberculosis [Sakaguchi 2020]
- evolution (in trehalose metabolism, direct trehalose-hydrolyzing enzymes are known as trehalases, which are reported for bacteria, archaea, and eukaryotes, and are classified into glycoside hydrolase 37 (GH37), GH65, and GH15 families according to the Carbohydrate-Active enZyme (CAZy) database. The catalytic domains (CDs) of these enzymes commonly share (alpha/alpha)6-barrel structures and have two amino acid residues, Asp and/or Glu, that function as catalytic residues in an inverting mechanism. Neurospora crassa trehalase belongs to the G37 family (clan GH-G). Glu and Tyr residues (EY residues) are conserved in all GH37 trehalases except for Nostoc TreH (SF) and Rhodothermus TreH (RY). Neutral trehalases from Aspergillus nidulans and Neurospora crassa adopt similar features, such as cAMP-dependent phosphorylation activation and Ca2+ requirement for activity); Neurospora crassa [Sakaguchi 2020]
- evolution (in trehalose metabolism, direct trehalose-hydrolyzing enzymes are known as trehalases, which are reported for bacteria, archaea, and eukaryotes, and are classified into glycoside hydrolase 37 (GH37), GH65, and GH15 families according to the Carbohydrate-Active enZyme (CAZy) database. The catalytic domains (CDs) of these enzymes commonly share (alpha/alpha)6-barrel structures and have two amino acid residues, Asp and/or Glu, that function as catalytic residues in an inverting mechanism. Nostoc trehalase belongs to the G37 family (clan GH-G). Glu and Tyr residues (EY residues) are conserved in all GH37 trehalases except for Nostoc TreH (SF) and Rhodothermus TreH (RY). The enzyme from Nostoc belongs to the GH37 family of glycoside hydrolases); Nostoc sp. [Sakaguchi 2020]
- evolution (in trehalose metabolism, direct trehalose-hydrolyzing enzymes are known as trehalases, which are reported for bacteria, archaea, and eukaryotes, and are classified into glycoside hydrolase 37 (GH37), GH65, and GH15 families according to the Carbohydrate-Active enZyme (CAZy) database. The catalytic domains (CDs) of these enzymes commonly share (alpha/alpha)6-barrel structures and have two amino acid residues, Asp and/or Glu, that function as catalytic residues in an inverting mechanism. Rhodothermus trehalase belongs to the G37 family (clan GH-G). Glu and Tyr residues (EY residues) are conserved in all GH37 trehalases except for Nostoc TreH (SF) and Rhodothermus TreH (RY)); Rhodothermus sp., Thermoplasma volcanium [Sakaguchi 2020]
- evolution (in trehalose metabolism, direct trehalose-hydrolyzing enzymes are known as trehalases, which are reported for bacteria, archaea, and eukaryotes, and are classified into glycoside hydrolase 37 (GH37), GH65, and GH15 families according to the Carbohydrate-Active enZyme (CAZy) database. The catalytic domains (CDs) of these enzymes commonly share (alpha/alpha)6-barrel structures and have two amino acid residues, Asp and/or Glu, that function as catalytic residues in an inverting mechanism. Rhodothermus trehalase belongs to the G37 family (clan GH-G). Glu and Tyr residues (EY residues) are conserved in all GH37 trehalases except for Nostoc TreH (SF) and Rhodothermus TreH (RY). Enzyme Atc1 belongs to the glycoside hydrolase family 65, GH 65); Candida albicans [Sakaguchi 2020]
- evolution (in trehalose metabolism, direct trehalose-hydrolyzing enzymes are known as trehalases, which are reported for bacteria, archaea, and eukaryotes, and are classified into glycoside hydrolase 37 (GH37), GH65, and GH15 families according to the Carbohydrate-Active enZyme (CAZy) database. The catalytic domains (CDs) of these enzymes commonly share (alpha/alpha)6-barrel structures and have two amino acid residues, Asp and/or Glu, that function as catalytic residues in an inverting mechanism. Rhodothermus trehalase belongs to the G37 family (clan GH-G). Glu and Tyr residues (EY residues) are conserved in all GH37 trehalases except for Nostoc TreH (SF) and Rhodothermus TreH (RY). Enzyme Atc1 from Candida glabrata belongs to the glycoside hydrolase family 65, GH65); Nakaseomyces glabratus [Sakaguchi 2020]

References:
[Mittenbuehler 1988] Mittenbuehler, K.; Holzer, H. Purification and characterization of acid trehalase from the yeast suc2 mutant [published erratum appears in J Biol Chem 1988 Nov 5; 263(31):16512] (1988), J. Biol. Chem., 263, 8537-8543.
[Yoneyama 1987] Yoneyama, Y. Purification and properties of detergent-solubilized pig kidney trehalase (1987), Arch. Biochem. Biophys., 255, 168-175.
[Morin 1987] Morin, P.R.; Potier, M. Intestinal and renal origin of trehalase activity in rabbit amniotic fluid (1987), Biochim. Biophys. Acta, 923, 371-380.
[Dellamora-Ortiz 1986] Dellamora-Ortiz, G.M.; Ortiz, C.H.D.; Maia, J.C.C.; Panek, A.D. Partial purification and characterization of the interconvertible forms of trehalase from Saccharomyces cerevisiae (1986), Arch. Biochem. Biophys., 251, 205-214.
[Yokota 1986] Yokota, K.; Nishi, Y.; Takesue, Y. Purification and characterization of amphiphilic trehalase from rabbit small intestine (1986), Biochim. Biophys. Acta, 881, 405-414.
[Lopez 1985] Lopez, M.F.; Torrey, J.G. Purification and properties of trehalase in Frankia ArI3 (1985), Arch. Microbiol., 143, 209-215.
[Galand 1984] Galand, G. Purification and characterization of kidney and intestinal brush-border membrane trehalases from the rabbit (1984), Biochim. Biophys. Acta, 789, 10-19.
[Bharadwaj 1999] Bharadwaj, G.; Maheshwari, R. A comparison of thermal characteristics and kinetic parameters of trehalase from a thermophilic and a mesophilic fungus (1999), FEMS Microbiol. Lett., 181, 187-193.
[Londesborough 1984] Londesborough, J.; Varimo, K. Characterization of two trehalases in baker's yeast (1984), Biochem. J., 219, 511-518.
[Killick 1983] Killick, K.A. Trehalase from the cellular slime mold Dictyostelium discoideum: purification and characterization of the homogeneous enzyme from myxamoebae (1983), Arch. Biochem. Biophys., 222, 561-573.
[Bargiello 1980] Bargiello, T.A.; Grossfield, J. Electrophoretic purification of soluble trehalase from Drosophila melanogaster by selective unstacking (1980), Anal. Biochem., 101, 131-137.
[Vijayakumar 1978] Vijayakumar, P.; Ross, W.; Reese, E.T. alpha,alpha-Trehalase of Trichoderma reesei (1978), Can. J. Microbiol., 24, 1280-1283.
[Nakano 1977] Nakano, M.; Sumi, Y.; Miyakawa, M. Purification and properties of trehalase from rat intestinal mucosal cells (1977), J. Biochem., 81, 1041-1049.
[Kelly 1976] Kelly, P.J.; Catley, B.J. A purification of trehalase from Saccharomyces cerevisiae (1976), Anal. Biochem., 72, 353-358.
[Talbot 1975] Talbot, B.G.; Muir, J.G.; Huber, R.E. Properties of a free and a solubilized form of bound alpha,alpha-trehalase purified from honey bee thorax (1975), Can. J. Biochem., 53, 1106-1117.
[Sasajima 1975] Sasajima, K.; Kawachi, T.; Sato, S.; Sugimura, T. Purification and properties of alpha,alpha-trehalase from the mucosa of rat small intestine (1975), Biochim. Biophys. Acta, 403, 139-146.
[van Assche 1975] van Assche, J.A.; Carlier, A.R. Some properties of trehalase from Phycomyces blakesleeanus (1975), Biochim. Biophys. Acta, 391, 154-161.
[Kadowaki 1996a] Kadowaki, M.K.; de Lourdes Polizeli, M.; Terenzi, H.F.; Jorge, J.A. Characterization of trehalase activities from the thermophilic fungus Scytalidium thermophilum (1996), Biochim. Biophys. Acta, 1291, 199-205.
[Biswas 1996] Biswas, N.; Ghosh, A.K. Characterization of an acid trehalase of Saccharomyces cerevisiae present in trehalase-sucrase aggregate (1996), Biochim. Biophys. Acta, 1290, 95-100.
[Temesvari 1997] Temesvari, L.A.; Cotter, D.A. Trehalase of Dictyostelium discoideum: inhibition by amino-containing analogs of trehalose and affinity purification (1997), Biochimie, 79, 229-239.
[Mansure 1992] Mansure, J.J.; Silva, J.T.; Panek, A.D. Characterization of trehalase in Rhodotorula rubra (1992), Biochem. Int., 28, 693-700.
[Zimmermann 1990] Zimmermann, A.L.S.; Terenzi, H.F.; Jorge, J.A. Purification and properties of an extracellular conidial trehalase from Humicola grisea var. thermoidea (1990), Biochim. Biophys. Acta, 1036, 41-46.
[De Almeida 1999] De Almeida, E.M.; de Lourdes Polizeli, M.; Terenzi, H.F.; Jorge, J.A. Biochemical characterization of a Ca2+-dependent acid trehalase activity from the thermophilic fungus Chaetomium thermophilum var. coprophilum (1999), FEMS Microbiol. Lett., 171, 11-15.
[Horlacher 1996] Horlacher, R.; Uhland, K.; Klein, W.; Ehrmann, M.; Boos, W. Characterization of a cytoplasmic trehalase of Escherichia coli (1996), J. Bacteriol., 178, 6250-6257.
[Herzog 1990] Herzog, R.M.; Galinski, E.A.; Trueper, H.G. Degradation of the compatible solute trehalose in Ectothiorhodospira halochloris: isolation and characterization of trehalase (1990), Arch. Microbiol., 153, 600-606.
[Lee 2001] Lee, J.H.; Tsuji, M.; Nakamura, M.; Nishimoto, M.; Okuyama, M.; Mori, H.; Kimura, A.; Matsui, H.; Chiba, S. Purification and identification of the essential ionizable groups of honeybee, Apis mellifera L., trehalase (2001), Biosci. Biotechnol. Biochem., 65, 2657-2665.
[Dmitryjuk 2003] Dmitryjuk, M.; Zoltowska, K. Purification and characterization of acid trehalase from muscle of Ascaris suum (Nematoda) (2003), Comp. Biochem. Physiol. B, 136, 61-69.
[Small 2004] Small, C.L.; Donaldson, N.; Bidochka, M.J. Nucleotide sequence variation does not relate to differences in kinetic properties of neutral trehalase from the insect pathogenic fungus Metarhizium anisopliae (2004), Curr. Microbiol., 48, 428-434.
[Uhland 2000] Uhland, K.; Mondigler, M.; Spiess, C.; Prinz, W.; Ehrmann, M. Determinants of translocation and folding of TreF, a trehalase of Escherichia coli (2000), J. Biol. Chem., 275, 23439-23445.
[Yarar 2000] Yarar, S.; Hamamci, H.; Bakir, U. Partial purification and characterization of neutral trehalase from commercial bakers' yeast, Saccharomyces cerevisiae (2000), J. Food Biochem., 24, 443-451.
[Lucio-Eterovic 2005a] Lucio-Eterovic, A.K.B.; Jorge, J.A.; Polizeli, M.de L.T.M.; Terenzi, H.F. Biochemical characterisation of the trehalase of thermophilic fungi: an enzyme with mixed properties of neutral and acid trehalase (2005), Biochim. Biophys. Acta, 1723, 201-207.
[Silva 2004] Silva, M.C.P.; Terra, W.R.; Ferreira, C. The role of carboxyl, guanidine and imidazole groups in catalysis by a midgut trehalase purified from an insect larvae (2004), Insect Biochem. Mol. Biol., 34, 1089-1099.
[Garcia 2005] Garcia, N.A.T.; Iribarne, C.; Lopez, M.; Herrera-Cervera, J.A.; Lluch, C. Physiological implications of trehalase from Phaseolus vulgaris root nodules: partial purification and characterization (2005), Plant Physiol. Biochem., 43, 355-361.
[Gibson 2007] Gibson, R.P.; Gloster, T.M.; Roberts, S.; Warren, R.A.; Storch de Gracia, I.; Garcia, A.; Chiara, J.L.; Davies, G.J. Molecular basis for trehalase inhibition revealed by the structure of trehalase in complex with potent inhibitors (2007), Angew. Chem., 46, 4115-4119.
[Jules 2008] Jules, M.; Beltran, G.; Francois, J.; Parrou, J.L. New insights into trehalose metabolism by Saccharomyces cerevisiae: NTH2 encodes a functional cytosolic trehalase, and deletion of TPS1 reveals Ath1p-dependent trehalose mobilization (2008), Appl. Environ. Microbiol., 74, 605-614.
[Lee 2007] Lee, J.H.; Saito, S.; Mori, H.; Nishimoto, M.; Okuyama, M.; Kim, D.; Wongchawalit, J.; Kimura, A.; Chiba, S. Molecular cloning of cDNA for trehalase from the European honeybee, Apis mellifera L., and its heterologous expression in Pichia pastoris (2007), Biosci. Biotechnol. Biochem., 71, 2256-2265.
[Carroll 2007] Carroll, J.D.; Pastuszak, I.; Edavana, V.K.; Pan, Y.T.; Elbein, A.D. A novel trehalase from Mycobacterium smegmatis - purification, properties, requirements (2007), FEBS J., 274, 1701-1714.
[Zhao 2006] Zhao, H.; Charnley, A.K.; Wang, Z.; Yin, Y.; Li, Z.; Li, Y.; Cao, Y.; Peng, G.; Xia, Y. Identification of an extracellular acid trehalase and its gene involved in fungal pathogenesis of Metarhizium anisopliae (2006), J. Biochem., 140, 319-327.
[Huang 2006] Huang, J.; Furusawa, T.; Sadakane, K.; Sugimura, Y. Purification and properties of two types of soluble trehalases from embryonic larvae of the silkworm, Bombyx mori (2006), J. Insect Biotechnol. Sericol., 75, 1-8.
[Liu 2007] Liu, Y.; Wang, Z.; Yin, Y.; Cao, Y.; Zhao, H.; Xia, Y. Expression, purification, and characterization of recombinant Metarhizium anisopliae acid trehalase in Pichia pastoris (2007), Protein Expr. Purif., 54, 66-72.
[de Almeida 2009] de Almeida, F.M.; Bonini, B.M.; Beton, D.; Jorge, J.A.; Terenzi, H.F.; da Silva, A.M. Heterologous expression in Escherichia coli of Neurospora crassa neutral trehalase as an active enzyme (2009), Protein Expr. Purif., 65, 185-189.
[Yoshida 2009] Yoshida, T.; Sakamoto, T. Water-stress induced trehalose accumulation and control of trehalase in the cyanobacterium Nostoc punctiforme IAM M-15 (2009), J. Gen. Appl. Microbiol., 55, 135-145.
[Silva 2009] Silva, M.C.; Ribeiro, A.F.; Terra, W.R.; Ferreira, C. Sequencing of Spodoptera frugiperda midgut trehalases and demonstration of secretion of soluble trehalase by midgut columnar cells (2009), Insect Mol. Biol., 18, 769-784.
[Gu 2009] Gu, J.; Shao, Y.; Zhang, C.; Liu, Z.; Zhang, Y. Characterization of putative soluble and membrane-bound trehalases in a hemipteran insect, Nilaparvata lugens (2009), J. Insect Physiol., 55, 997-1002.
[Forcella 2010] Forcella, M.; Cardona, F.; Goti, A.; Parmeggiani, C.; Cipolla, L.; Gregori, M.; Schirone, R.; Fusi, P.; Parenti, P. A membrane-bound trehalase from Chironomus riparius larvae: purification and sensitivity to inhibition (2010), Glycobiology, 20, 1186-1195.
[Silva 2010] Silva, M.C.; Terra, W.R.; Ferreira, C. The catalytic and other residues essential for the activity of the midgut trehalase from Spodoptera frugiperda (2010), Insect Biochem. Mol. Biol., 40, 733-741.
[Ujita 2011] Ujita, M.; Yamanaka, M.; Maeno, Y.; Yoshida, K.; Ohshio, W.; Ueno, Y.; Banno, Y.; Fujii, H.; Okumura, H. Expression of active and inactive recombinant soluble trehalase using baculovirus-silkworm expression system and their glycan structures (2011), J. Biosci. Bioeng., 111, 22-25.
[Lahiri 2012] Lahiri, S.; Basu, A.; Sengupta, S.; Banerjee, S.; Dutta, T.; Soren, D.; Chattopadhyay, K.; Ghosh, A.K. Purification and characterization of a trehalase-invertase enzyme with dual activity from Candida utilis (2012), Arch. Biochem. Biophys., 522, 90-99.
[Santos 2012] Santos, R.; Alves-Bezerra, M.; Rosas-Oliveira, R.; Majerowicz, D.; Meyer-Fernandes, J.R.; Gondim, K.C. Gene identification and enzymatic properties of a membrane-bound trehalase from the ovary of Rhodnius prolixus (2012), Arch. Insect Biochem. Physiol., 81, 199-213.
[Gomez 2013] Gomez, A.; Cardoso, C.; Genta, F.A.; Terra, W.R.; Ferreira, C. Active site characterization and molecular cloning of Tenebrio molitor midgut trehalase and comments on their insect homologs (2013), Insect Biochem. Mol. Biol., 43, 768-780.
[Kosciow 2014] Kosciow, K.; Zahid, N.; Schweiger, P.; Deppenmeier, U. Production of a periplasmic trehalase in Gluconobacter oxydans and growth on trehalose (2014), J. Biotechnol., 189C, 27-35.
[Kord 2013] Kord, M.; Youssef, E.; Ahmed, H.; Qaid, E. Purification and characterization of trehalase from seeds of chickpea (Cicer arietinum L.) (2013), Turk. J. Biol., 37, 661-669.
[Cardello 1994] Cardello, L.; Terenzi, H. F.; Jorge, J. A. A cytosolic trehalase from the thermophilic fungus Humicola grisea var. thermoidea (1994), Microbiology, 140, 1671-1677.
[Kadowaki 1996b] Kadowaki, M.K.; Polizeli, M.L.; Terenzi, H.F.; Jorge, J.A. Characterization of trehalase activities from the thermophilic fungus Scytalidium thermophilum (1996), Biochim. Biophys. Acta, 1291, 199-205 .
[Lucio-Eterovic 2005b] Lucio-Eterovic, A.K.; Jorge, J.A.; Polizeli, M.d.e. .L.; Terenzi, H.F. Biochemical characterisation of the trehalase of thermophilic fungi an enzyme with mixed properties of neutral and acid trehalase (2005), Biochim. Biophys. Acta, 1723, 201-207 .
[Cheng 2016] Cheng, Q.; Gao, H.; Hu, N. A trehalase from Zunongwangia sp. characterization and improving catalytic efficiency by directed evolution (2016), BMC Biotechnol., 16, 9 .
[Adhav 2019] Adhav, A.; Harne, S.; Bhide, A.; Giri, A.; Gayathri, P.; Joshi, R. Mechanistic insights into enzymatic catalysis by trehalase from the insect gut endosymbiont Enterobacter cloacae (2019), FEBS J., 286, 1700-1716 .
[Ai 2018b] Ai, D.; Cheng, S.; Chang, H.; Yang, T.; Wang, G.; Yu, C. Gene cloning, prokaryotic expression, and biochemical characterization of a soluble trehalase in Helicoverpa armigera Huebner (Lepidoptera Noctuidae) (2018), J. Insect Sci., 18, 22 .
[Sakaguchi 2020] Sakaguchi, M. Diverse and common features of trehalases and their contributions to microbial trehalose metabolism (2020), Appl. Microbiol. Biotechnol., 104, 1837-1847.